Relations between molecules in a Homo sapiens pathway from KEGG.
The pairs below are inferred automatically from reactions and complexes. Any citations are for those, not for the pair itself.

- ADPGK catalyses a step that precedes the step catalysed by G6PC1 [PMID 8211187]; G6PC2 [PMID 14722102]; GCK, HK1, HK2, HK3, HKDC1; PGM1 [PMID 2533352, 4829444, 7902568, 22219026, 22492991, 23168256 and 1 more]; PGM2 [PMID 2533352].
- AMDHD2 catalyses a step that precedes the step catalysed by GFPT1, HK1, HK2, HK3, HKDC1; GNPDA2 [PMID 9438414, 9714720, 12616532, 12965206, 21073341, 22692205]; GNPNAT1 [PMID 18675810, 21073341, 22692205].
- Each of CHI3L1, CHIA, HEXA catalyses a step that precedes the step catalysed by NAGK, RENBP.
- CHIT1 catalyses a step that precedes the step catalysed by NAGK [PMID 10824116, 11085997]; RENBP [PMID 11085997, 12499362].
- CMAS catalyses a step that precedes the step catalysed by NPL.
- G6PC1 catalyses a step that precedes the step catalysed by ADPGK [PMID 8211187]; G6PC2 [PMID 8211187, 8384451, 8407995, 9497333, 10078553, 11297555 and 5 more]; GCK, HK1, HK2, HK3, HKDC1, PGM1, PGM2.
- G6PC2 catalyses a step that precedes the step catalysed by ADPGK [PMID 14722102]; G6PC1 [PMID 8211187, 8384451, 8407995, 9497333, 10078553, 11297555 and 5 more]; GCK, HK1, HK2, HK3, HKDC1, PGM1, PGM2.
- GALT catalyses a step that precedes the step catalysed by PGM1, PGM2 [PMID 2533352]; UGDH.
- GCK catalyses a step that precedes the step catalysed by ADPGK, G6PC1, G6PC2, HK1, HK2, HK3, HKDC1; PGM1 [PMID 1871135, 2533352, 4829444, 7150652, 7902568, 8325892 and 8 more]; PGM2 [PMID 2533352, 8325892].
- GFPT1 catalyses a step that precedes the step catalysed by GNPDA2 [PMID 1460020, 9438414, 9714720, 10198162, 11842094, 12616532 and 2 more]; GNPNAT1 [PMID 1460020, 10198162, 11842094, 18675810, 21310273]; HK1, HK2, HK3, HKDC1.
- GMDS catalyses a step that precedes the step catalysed by GMPPB.
- GMPPB catalyses a step that precedes the step catalysed by GMDS [PMID 5946626, 9525924, 9603974, 11082198, 23922970].
- GNE catalyses a step that precedes the step catalysed by NANS [PMID 7252518, 10330343, 10334995, 10431835, 10749855, 11308027 and 6 more]; RENBP [PMID 10330343, 10431835, 12499362].
- GNPDA2 catalyses a step that precedes the step catalysed by GFPT1 [PMID 1460020, 9438414, 9714720, 10198162, 11842094, 12616532 and 2 more]; GNPNAT1, HK1, HK2, HK3, HKDC1.
- GNPNAT1 catalyses a step that precedes the step catalysed by AMDHD2, NAGK; PGM3 [PMID 11004509, 12174217, 18675810].
- HK1 catalyses a step that precedes the step catalysed by ADPGK, G6PC1, G6PC2, GCK, GNPNAT1, HK2, HK3, HKDC1, MPI; GFPT1 [PMID 1460020, 10198162, 11842094]; GNPDA2 [PMID 9714720]; PGM1 [PMID 1637300, 1871135, 2533352, 4829444, 7150652, 7902568 and 9 more]; PGM2 [PMID 1637300, 2533352, 4829444].
- HK2 catalyses a step that precedes the step catalysed by ADPGK, G6PC1, G6PC2, GCK, GNPNAT1, HK1, HK3, HKDC1, MPI; GFPT1 [PMID 1460020, 10198162, 11842094]; GNPDA2 [PMID 9714720]; PGM1 [PMID 1871135, 2177945, 2533352, 4829444, 7150652, 7902568 and 10 more]; PGM2 [PMID 2177945, 2533352, 4829444, 21177945].
- HK3 catalyses a step that precedes the step catalysed by ADPGK, G6PC1, G6PC2, GCK, GNPNAT1, HK1, HK2, HKDC1, MPI; GFPT1 [PMID 1460020, 10198162, 11842094]; GNPDA2 [PMID 9714720]; PGM1 [PMID 1871135, 2533352, 4829444, 7150652, 7902568, 8325892 and 9 more]; PGM2 [PMID 2533352, 4829444, 21072205].
- HKDC1 catalyses a step that precedes the step catalysed by ADPGK, G6PC1, G6PC2, GCK, GNPNAT1, HK1, HK2, HK3, MPI; GFPT1 [PMID 1460020, 10198162, 11842094]; GNPDA2 [PMID 9714720]; PGM1 [PMID 1871135, 2533352, 4829444, 7150652, 7902568, 8325892 and 8 more]; PGM2 [PMID 2533352, 4829444].
- MPI catalyses a step that precedes the step catalysed by HK1, HK2, HK3, HKDC1.
- NAGK catalyses a step that precedes the step catalysed by AMDHD2 [PMID 10824116]; PGM3 [PMID 10824116, 11004509]; RENBP.
- NANP catalyses a step that precedes the step catalysed by CMAS [PMID 16237198]; NPL.
- NANS catalyses a step that precedes the step catalysed by CMAS, NPL.
- NPL catalyses a step that precedes the step catalysed by GNE, RENBP.
- Each of PGM1, PGM2 catalyses a step that precedes the step catalysed by ADPGK, GALT, GCK, HK1, HK2, HK3, HKDC1; G6PC1 [PMID 2533352, 8211187]; G6PC2 [PMID 2533352, 14722102].
- PGM3 catalyses a step that precedes the step catalysed by AMDHD2 [PMID 11004509]; NAGK.
- RENBP catalyses a step that precedes the step catalysed by GNE [PMID 10330343, 10431835, 11308027, 12499362]; NAGK [PMID 9990133, 10330343, 10431835, 10824116, 11308027, 11726282 and 3 more]; NANS.
- UGDH catalyses a step that precedes the step catalysed by UXS1.
- D-Glucosamine 6-phosphate is consumed under control of GFPT1, GNPDA2, GNPNAT1, HK1, HK2, HK3, HKDC1.
- Each of D-Fructose 6-phosphate, L-glutamic acid is consumed under control of GFPT1, GNPDA2.
- Neu5Ac is consumed under control of CMAS, NPL.
- ManNAc is consumed under control of GNE, NANS, RENBP.
- Each of D-Mannose 6-phosphate, beta-D-fructofuranose 6-phosphate is consumed under control of HK1, HK2, HK3, HKDC1, MPI.
- Each of galactose-1-phosphate, UDP-D-galactose is consumed under control of GALT.
- Each of UDP-D-glucose, UDPglucose is consumed under control of GALT, UGDH.
- Each of CMP-N-glycolyl-neuraminic acid, N-Glycolyl-neuraminic acid, CMP-N-acetyl-beta-neuraminic acid, CTP is consumed under control of CMAS.
- Chitobiose is consumed under control of HEXA.
- D-Mannose 1-phosphate is consumed under control of GMPPB.
- Each of Mannose, Chitosamine, beta-D-fructofuranose is consumed under control of HK1, HK2, HK3, HKDC1.
- Acetylglucosamine is consumed under control of NAGK, RENBP.
- acetyl-CoA is consumed under control of GNPNAT1.
- N-acetyl-D-glucosamine 6-phosphate is consumed under control of AMDHD2, NAGK, PGM3.
- GDP-alpha-D-mannose is consumed under control of GMDS, GMPPB.
- ammonia is consumed under control of GNPDA2.
- UDP-N-acetyl-alpha-D-glucosamine is consumed under control of GNE.
- N-acetyl-alpha-D-glucosamine 1-phosphate is consumed under control of PGM3.
- GDP-4-dehydro-6-deoxy-alpha-D-mannose is consumed under control of GMDS.
- UDP-alpha-D-glucuronic acid is consumed under control of UXS1.
- alpha-D-glucose 6-phosphate is consumed under control of ADPGK, G6PC1, G6PC2, GCK, HK1, HK2, HK3, HKDC1, PGM1, PGM2.
- alpha-D-glucose is consumed under control of ADPGK [PMID 22219026, 23168256]; G6PC1, G6PC2; GCK [PMID 1502186, 1545870, 1570017, 1871135, 7150652, 8325892 and 8 more]; HK1 [PMID 1871135, 7150652, 7655856, 8325892, 8786021, 9493266 and 5 more]; HK2, HK3, HKDC1 [PMID 1871135, 7150652, 8325892, 8786021, 9493266, 11780755 and 3 more].
- L-glutamine is consumed under control of GFPT1 [PMID 1460020, 10198162, 11842094]; GNPDA2.
- ferricytochrome b5 is consumed under control of CYB5R1.
- N-acetylneuraminic acid 9-phosphate is consumed under control of NANP [PMID 16237198].
- N-acetyl-D-glucosaminide is consumed under control of CHI3L1, CHIA, CHIT1.
- alpha-D-glucose 1-phosphate is consumed under control of GALT, PGM1, PGM2.
- phosphoenolpyruvic acid is consumed under control of NANS.
- D-Glucosamine 6-phosphate is used to produce ATP, Chitosamine, D-Fructose 6-phosphate, L-glutamine, N-acetyl-D-glucosamine 6-phosphate, ammonia, coenzyme A.
- Each of D-Fructose 6-phosphate, L-glutamine is used to produce D-Glucosamine 6-phosphate, L-glutamic acid.
- Neu5Ac is used to produce CMP-N-acetyl-beta-neuraminic acid, ManNAc, pyruvic acid.
- ManNAc is used to produce Acetylglucosamine, N-Acetyl-D-mannosamine 6-phosphate, Neu5Ac.
- D-Mannose 6-phosphate is used to produce ATP, Mannose, beta-D-fructofuranose 6-phosphate.
- galactose-1-phosphate is used to produce UDP-D-galactose, alpha-D-glucose 1-phosphate.
- Each of UDP-D-glucose, UDPglucose is used to produce UDP-D-galactose, UDP-alpha-D-glucuronic acid, alpha-D-glucose 1-phosphate.
- CMP-N-glycolyl-neuraminic acid is used to produce CTP, N-Glycolyl-neuraminic acid.
- UDP-D-galactose is used to produce UDP-D-glucose, UDPglucose, galactose-1-phosphate.
- Chitobiose is used to produce Acetylglucosamine.
- N-Glycolyl-neuraminic acid is used to produce CMP-N-glycolyl-neuraminic acid.
- Each of D-Mannose 1-phosphate, GDP-4-dehydro-6-deoxy-alpha-D-mannose is used to produce GDP-alpha-D-mannose.
- Mannose is used to produce D-Mannose 6-phosphate.
- Each of Chitosamine, ammonia is used to produce D-Glucosamine 6-phosphate.
- Acetylglucosamine is used to produce ManNAc, N-acetyl-D-glucosamine 6-phosphate.
- acetyl-CoA is used to produce N-acetyl-D-glucosamine 6-phosphate, coenzyme A.
- N-acetyl-D-glucosamine 6-phosphate is used to produce ATP, Acetylglucosamine, D-Glucosamine 6-phosphate, N-acetyl-alpha-D-glucosamine 1-phosphate, acetic acid.
- GDP-alpha-D-mannose is used to produce D-Mannose 1-phosphate, GDP-4-dehydro-6-deoxy-alpha-D-mannose.
- L-glutamic acid is used to produce D-Fructose 6-phosphate, L-glutamine.
- beta-D-fructofuranose 6-phosphate is used to produce ATP, D-Mannose 6-phosphate, beta-D-fructofuranose.
- UDP-N-acetyl-alpha-D-glucosamine is used to produce ManNAc, UDP.
- N-acetyl-alpha-D-glucosamine 1-phosphate is used to produce N-acetyl-D-glucosamine 6-phosphate.
- CMP-N-acetyl-beta-neuraminic acid is used to produce CTP, Neu5Ac.
- UDP-alpha-D-glucuronic acid is used to produce UDP-alpha-D-xylose.
- alpha-D-glucose 6-phosphate is used to produce ATP, alpha-D-glucose, alpha-D-glucose 1-phosphate.
- CTP is used to produce CMP-N-acetyl-beta-neuraminic acid, CMP-N-glycolyl-neuraminic acid.
- alpha-D-glucose is used to produce alpha-D-glucose 6-phosphate.
- ferricytochrome b5 is used to produce ferrocytochrome b5 [PMID 2500149, 6841358, 7294831, 8143727, 15907797, 17530838 and 1 more].
- Each of N-acetylneuraminic acid 9-phosphate, phosphoenolpyruvic acid is used to produce Neu5Ac.
- beta-D-fructofuranose is used to produce beta-D-fructofuranose 6-phosphate.
- alpha-D-glucose 1-phosphate is used to produce UDP-D-glucose, UDPglucose, alpha-D-glucose 6-phosphate, galactose-1-phosphate.
- Each of ADPGK, GCK controls production of alpha-D-glucose, alpha-D-glucose 6-phosphate.
- AMDHD2 controls production of D-Glucosamine 6-phosphate, acetic acid.
- Each of CHI3L1, CHIA, CHIT1 controls production of Acetylglucosamine, N-acetyl-D-glucosaminide.
- CMAS controls production of CMP-N-acetyl-beta-neuraminic acid, Neu5Ac [PMID 27380425]; CMP-N-glycolyl-neuraminic acid, CTP, N-Glycolyl-neuraminic acid.
- CYB5R1 controls production of ferrocytochrome b5.
- Each of G6PC1, G6PC2 controls production of alpha-D-glucose 6-phosphate; alpha-D-glucose [PMID 7573034, 8211187, 11879177, 12093795, 12965222, 14718531 and 3 more].
- GALT controls production of UDP-D-galactose, UDP-D-glucose, UDPglucose, alpha-D-glucose 1-phosphate, galactose-1-phosphate.
- GFPT1 controls production of D-Fructose 6-phosphate, D-Glucosamine 6-phosphate, L-glutamic acid, L-glutamine.
- GMDS controls production of GDP-alpha-D-mannose; GDP-4-dehydro-6-deoxy-alpha-D-mannose [PMID 9525924, 9603974, 23922970].
- GMPPB controls production of D-Mannose 1-phosphate, GDP-alpha-D-mannose.
- GNE controls production of ManNAc, N-Acetyl-D-mannosamine 6-phosphate, UDP.
- GNPDA2 controls production of D-Fructose 6-phosphate, D-Glucosamine 6-phosphate, L-glutamic acid, L-glutamine, ammonia.
- GNPNAT1 controls production of N-acetyl-D-glucosamine 6-phosphate, coenzyme A.
- HEXA controls production of Acetylglucosamine.
- Each of HK1, HK2, HK3, HKDC1 controls production of Chitosamine, D-Glucosamine 6-phosphate, D-Mannose 6-phosphate, Mannose, alpha-D-glucose, alpha-D-glucose 6-phosphate, beta-D-fructofuranose, beta-D-fructofuranose 6-phosphate.
- MPI controls production of D-Mannose 6-phosphate, beta-D-fructofuranose 6-phosphate.
- NAGK controls production of Acetylglucosamine, N-acetyl-D-glucosamine 6-phosphate.
- NANP controls production of Neu5Ac.
- NANS controls production of Neu5Ac [PMID 27213289].
- NPL controls production of ManNAc, pyruvic acid.
- Each of PGM1, PGM2 controls production of alpha-D-glucose 1-phosphate, alpha-D-glucose 6-phosphate.
- PGM3 controls production of N-acetyl-D-glucosamine 6-phosphate, N-acetyl-alpha-D-glucosamine 1-phosphate.
- RENBP controls production of Acetylglucosamine, ManNAc.
- UGDH controls production of UDP-alpha-D-glucuronic acid.
- UXS1 controls production of UDP-alpha-D-xylose.
- D-Glucosamine 6-phosphate reacts with ADP, L-glutamic acid, acetyl-CoA.
- D-Fructose 6-phosphate reacts with L-glutamine, ammonia.
- Each of Neu5Ac, N-Glycolyl-neuraminic acid reacts with CTP.
- ManNAc reacts with phosphoenolpyruvic acid.
- Each of D-Mannose 6-phosphate, N-acetyl-D-glucosamine 6-phosphate, beta-D-fructofuranose 6-phosphate reacts with ADP.
- galactose-1-phosphate reacts with UDP-D-glucose, UDPglucose.
- Each of CMP-N-glycolyl-neuraminic acid, GDP-alpha-D-mannose, CMP-N-acetyl-beta-neuraminic acid reacts with diphosphoric acid.
- UDP-D-galactose reacts with alpha-D-glucose 1-phosphate.
- ADP reacts with alpha-D-glucose 6-phosphate.

Genes (33): ADPGK, AMDHD2, CHI3L1, CHIA, CHIT1, CMAS, CYB5R1, G6PC1, G6PC2, GALT, GCK, GFPT1, GMDS, GMPPB, GNE, GNPDA2, GNPNAT1, HEXA, HK1, HK2, HK3, HKDC1, MPI, NAGK, NANP, NANS, NPL, PGM1, PGM2, PGM3, RENBP, UGDH, UXS1
Small molecules (47): ADP; ATP; Acetylglucosamine; CMP-N-acetyl-beta-neuraminic acid; CMP-N-glycolyl-neuraminic acid; CTP; Chitobiose; Chitosamine; D-Fructose 6-phosphate; D-Glucosamine 6-phosphate; D-Mannose 1-phosphate; D-Mannose 6-phosphate; GDP-4-dehydro-6-deoxy-alpha-D-mannose; GDP-alpha-D-mannose; L-glutamic acid; L-glutamine; ManNAc; Mannose; N-Acetyl-D-mannosamine 6-phosphate; N-Glycolyl-neuraminic acid; N-acetyl-D-glucosamine 6-phosphate; N-acetyl-D-glucosaminide; N-acetyl-alpha-D-glucosamine 1-phosphate; N-acetylneuraminic acid 9-phosphate; Neu5Ac; UDP; UDP-D-galactose; UDP-D-glucose; UDP-N-acetyl-alpha-D-glucosamine; UDP-alpha-D-glucuronic acid; UDP-alpha-D-xylose; UDPglucose; acetic acid; acetyl-CoA; alpha-D-glucose; alpha-D-glucose 1-phosphate; alpha-D-glucose 6-phosphate; ammonia; beta-D-fructofuranose; beta-D-fructofuranose 6-phosphate; coenzyme A; diphosphoric acid; ferricytochrome b5; ferrocytochrome b5; galactose-1-phosphate; phosphoenolpyruvic acid; pyruvic acid

Pathway: Amino sugar and nucleotide sugar metabolism
Linked maps: Ascorbate and aldarate metabolism; Butirosin and neomycin biosynthesis; D-Glutamine and D-glutamate metabolism; Fructose and mannose metabolism; Galactose metabolism; Lipopolysaccharide biosynthesis; Pentose and glucuronate interconversions; Peptidoglycan biosynthesis; Polyketide sugar unit biosynthesis